# Daunorubicin (INN)
KEGG drug D07776
Also called: DM; DaunoXome (TN)

## Properties
Formula: C27H29NO10
Exact mass: 527.1791
Mol weight: 527.52
Source: Streptomyces peucetius, Streptomyces coeruleorubidus

## Efficacy
Antibiotic, Antineoplastic, Topoisomerase II inhibitor

## Targets
TOP2

## Interactions
Biosynthesis
map01057  Biosynthesis of type II polyketide products

## Class
Antineoplastic
DG01682  Anthracycline antineoplastic
DG01529  Topoisomerase inhibitor
DG01527  Topoisomerase II inhibitor

## Classification
Anatomical Therapeutic Chemical (ATC) classification > L ANTINEOPLASTIC AND IMMUNOMODULATING AGENTS > L01 ANTINEOPLASTIC AGENTS > L01D CYTOTOXIC ANTIBIOTICS AND RELATED SUBSTANCES > L01DB Anthracyclines and related substances > L01DB02 Daunorubicin
Drug groups > Antineoplastic > DG01682  Anthracycline antineoplastic > DG00697  Daunorubicin
Drug groups > Antineoplastic > DG01529  Topoisomerase inhibitor > DG01527  Topoisomerase II inhibitor > DG00697  Daunorubicin
Target-based classification of drugs > Enzymes > Isomerases (EC5) > DNA topoisomerase > TOP2

## Comment
Same as: C01907
ATC code: L01DB02
Chemical structure group: DG00697
Product (DG00697): D01264<JP/US>
Product (mixture): D11390<JP/US>

## Cross-references
CAS: 20830-81-3
PubChem: 96024474
ChEBI: 41977
PDB-CCD: DM1[PDBj]
LigandBox: D07776
J-GLOBAL: J3.149F
